Synthetic pathway for 3-aryl- and 3-cyclohexyl-4-formylsydnone 4-(tetra-O-acetyl-Beta-d-glucopyranosyl)thiosemicarbazones 4a-o
Synthesis and antibacterial and antifungal activities of N-(tetra-O-acetyl-β-d-glucopyranosyl)thiosemicarbazones of substituted 4-formylsydnones. Nguyen Dinh Thanh, et al. Chem Cent J. 2015;9:60. PMC4611015, F2

Synthetic pathway for 3-aryl- and 3-cyclohexyl-4-formylsydnone 4-(tetra-O-acetyl-β-d-glucopyranosyl)thiosemicarbazones 4a-o
